Regulon: dnaK regulon
Species: Escherichia coli str. K-12 substr. MG1655
Database: Abasy Atlas
Regulator gene: b0014, chaperone protein DnaK

Repressed targets (1):
- rpoH (b3461), RNA polymerase, sigma 32 (sigma H) factor: weak evidence
